MNXR143455: Major Facilitator(MFS)

Reaction: (R)-3-hydroxybutanoate (MNXM1104965) [side 1] + 2-hydroxybutanoate (MNXM1363880) [side 2] = (R)-3-hydroxybutanoate (MNXM1104965) [side 2] + 2-hydroxybutanoate (MNXM1363880) [side 1]
Mass and charge balanced. Transport between compartments.
Compounds:
- (R)-3-hydroxybutanoate (MNXM1104965; chebi:10983), C4H7O3, charge -1, SMILES C[C@@H](O)CC(=O)[O-]
- 2-hydroxybutanoate (MNXM1363880; chebi:64552), C4H7O3, charge -1, SMILES CCC(O)C(=O)[O-]
EC numbers: 2.A.1.13.1

The same reaction in each source database:
- BiGG r2133 (Major Facilitator(MFS)): 2 Hydroxybutyrate C4H7O3 [extracellular] + (R)-3-Hydroxybutanoate [cytosol] = 2 Hydroxybutyrate C4H7O3 [cytosol] + (R)-3-Hydroxybutanoate [extracellular]
